Subunit: DIO3
Organism: Homo sapiens

Complexes listed under this subunit:
- Triiodothyronine_byDIO3: TG, DIO3 [CellChatDB, CellPhoneDB]